Disulfiram
Sus scrofa, Comparative Toxicogenomics Database, MeSH D004221

Interactions in context:
- Disulfiram inhibits the reaction [4-xylene results in increased activity of CYP2E1 protein] (PMID 12781212)
- Disulfiram inhibits the reaction [Toluene results in increased activity of CYP2E1 protein] (PMID 12781212)
- Disulfiram inhibits the reaction [TNF protein results in increased abundance of Reactive Oxygen Species] (PMID 10975995)

Effects on cell and tissue processes:
- Disulfiram inhibits the reaction [TNF protein results in increased cell death], in Kidney, Epithelial Cells, Cell Line (PMID 10975995)
- Disulfiram inhibits the reaction [TNF protein affects regulation of mitochondrial membrane potential], in Kidney, Epithelial Cells, Cell Line (PMID 10975995)
